Regulated operon: yfiQ
Species: Bacillus subtilis 168
Database: DBTBS 4.1

Genes
Genes Synonyms Direction Genome position Function COG ID
yfiQ
+ 910840..911928 COG3936G

Operon evidence: Northern blotting
Reference: BSORF, Genbank D85082

Promoters

No Data

Terminator

Terminator sequence Absolute position Position from stop codon Free energy [kcal/mol] Downstream of
AACAAGCGGCAGGAGGGCTCCTGCCGCGTTTCTTTACTTCTCA
     >>>>>>>>>    <<<<<<<<<
911936..911957
8..29
-21.9
yfiQ
